SEC23A (Homo sapiens): relations recorded in PhosphoSitePlus

SEC23A has its phosphorylation controlled by ULK1 [PMID 21406692, 28486929].